S100A7 (S100 calcium binding protein A7)
Signalling relations curated in SPIKE. Organism: Homo sapiens.

- Interacts with: RANBP9 (Y2H) [PMID 12421467, 17145710]; CFTR (Y2H) [PMID 17145710]; COPS5 (IP) [PMID 16713569]; PAK5 (IP) [PMID 17353931]; FABP5 (IP) [PMID 16189514]; MAP3K3 (Y2H) [PMID 14743216, 17145710]